MNXR173333: R06099

Reaction: alpha-D-galactose + Glucocerebroside = LacCer + H2O
Not balanced or not checked.
EC numbers: 3.2.1.23 (beta-galactosidase)

The same reaction in each source database:
- ModelSEED rxn15402 (R06099; beta-D-Galactosyl-1,4-beta-D-glucosylceramide galactohydrolase): H2O + LacCer = alpha-D-Galactose + Glucocerebroside
